Kinetic measurements of one enzymatic reaction
Mycobacterium tuberculosis: glucokinase (EC 2.7.1.2), ppgK (A5U654). Source: Purification of polyphosphate and ATP glucose phosphotransferase from Mycobacterium tuberculosis H37Ra: evidence that poly(P) and ATP glucokinase activities are catalyzed by the same enzyme (PMID 8381043).
  forward direction; pH 8.6, 30 °C; kcat 18.67 s^-1, Km(CTP) 0.00832 M, concentration(D-Glucose) 0.0138 M, kcat/Km(CTP) 2233 M^-1 s^-1
Solanum chacoense: hexokinase (EC 2.7.1.1).
  forward direction; rate law Michaelis-Menten; recombinant; pH 8, 30 °C; kcat/Km(CTP) 800 M^-1 s^-1, kcat 1.61 s^-1, Km(CTP) 0.002 M, concentration(D-Glucose) 0.005 M
Sulfolobus tokodaii: hexokinase (EC 2.7.1.1), ST2354 (Q96Y14). Source: Identification and characterization of an ATP-dependent hexokinase with broad substrate specificity from the hyperthermophilic archaeon Sulfolobus tokodaii (PMID 16484213).
  forward direction; rate law Michaelis-Menten; recombinant; pH 7.5, 50 °C; Vmax 0.00085 ± 2.5e-05 mol s^-1 g^-1, kcat/Km(CTP) 5.2e+04 M^-1 s^-1, concentration(D-Glucose) 0.005 M, Km(CTP) 0.00052 ± 5e-05 M

Reaction: CTP + D-Glucose <-> CDP + D-Glucose 6-phosphate (SABIO-RK)